Glucocorticoid modulatory element-binding protein 1 (gene GMEB1, UniProt Q2HJ87, BMDBP02591)

Organism: Bos taurus
Type: enzyme
General function: Involved in zinc ion binding
Specific function: Trans-acting factor that binds to glucocorticoid modulatory elements (GME) present in the TAT (tyrosine aminotransferase) promoter and increases sensitivity to low concentrations of glucocorticoids. Binds also to the transferrin receptor promoter (By similarity).

Associated metabolites
L-Tyrosine